Automatic matches of the figure's words to Mus musculus gene names (unchecked): ac, Bdnf, Adnp

Caption: Schematic representation of neuroprotective effects mediated by the activation of the VPAC receptors in glial cells. In astrocytes (A) VPAC2R activation promotes the secretion of neurotrophic and neuroprotective factors, in addition to prevent neurons from excitotoxicity by enhancing the glutamate re-uptake in astrocytes. These actions are associated with adenylyl cyclase (AC)/protein kinase A (PKA) activation. In microglia (B) the stimulation of VPAC1R inhibits the secretion of pro-inflammatory agents through the activation of the PKA signaling pathway and protects against β-amyloid fibrils enhancing the microglia phagocytic function via protein kinase C (PKC) activation.
Paper: Protective Effects of Pituitary Adenylate Cyclase-Activating Polypeptide and Vasoactive Intestinal Peptide Against Cognitive Decline in Neurodegenerative Diseases. Irene Solés-Tarrés, et al. Front Cell Neurosci. 2020;14:221. PMC7380167, F4
Pathway figure: Neuroprotective effects mediated by the activation of the VPAC receptors in glial cells
